Organism: Homo sapiens

Regulation collected from pathway and interaction resources:
Signalling regulators without a cited paper, each activates [this gene product]: IRAK3 [Wang]
Binding partners, no direction known: ARL8B [HPRD, SPIKE; PMID 16169070]; CAPNS1 [HPRD, SPIKE; PMID 16169070]; CRELD1 [HPRD, SPIKE; PMID 16169070]; FBP1 [HPRD, SPIKE; PMID 16169070]; HAP1 [HPRD, SPIKE; PMID 16169070, 16713569]; KDM1A [HPRD, SPIKE; PMID 16169070]; LPP [HPRD, SPIKE; PMID 16169070]; NDUFA6 [HPRD, SPIKE; PMID 16169070]; NECTIN2 [HPRD, SPIKE; PMID 16169070]; PRPF4 [HPRD, SPIKE; PMID 16169070]; RPLP1 [HPRD, SPIKE; PMID 16169070]; ZFPL1 [HPRD, SPIKE; PMID 16169070]

Intercellular roles and location: intracellular, receptor, transmembrane

Target: ATP5MF
Identifier: P56134
Protein name: ATP synthase F(0) complex subunit f, mitochondrial